limonene degradation IV (anaerobic)

Organisms with evidence: Castellaniella defragrans
Source: MetaCyc
The source copy stores no step order; order and directions below are inferred from shared metabolites.

Steps:
1. limonene + H2O + an oxidized unknown electron carrier => perillyl alcohol + a reduced unknown electron carrier (EC 1.17.99.8; RXN-20143)
   enzyme: limonene dehydrogenase [Castellaniella defragrans], encoded by ctmB (BN940_14221) + ctmA (BN940_14226); cofactors: FAD
2. perillyl alcohol + NAD+ => perillyl aldehyde + NADH + H+ (EC 1.1.1.144; PERILLYL-ALCOHOL-DEHYDROGENASE-RXN)
   enzyme: perillyl alcohol dehydrogenase (NAD+) [Castellaniella defragrans], encoded by geoA (BN940_14111); cofactors: Zn2+
   enzyme: perillyl alcohol dehydrogenase, gene not recorded
3. perillyl aldehyde + NAD+ + H2O => perillate + NADH + 2 H+ (EC 1.2.1.3; RXN-14280)
   enzyme: perillyl aldehyde dehydrogenase [Castellaniella defragrans], encoded by geoB (BN940_14181)
4. ATP + perillate + coenzyme A => perillyl-CoA + AMP + diphosphate (EC 6.2.1.M31; RXN-20141)
   enzyme: perillate-CoA ligase [Castellaniella defragrans], encoded by geoC (W8X9R1)
5. perillyl-CoA + H2O => 2-hydroxy-4-isopropenylcyclohexane-1-carboxyl-CoA (EC 4.2.1.-; RXN-20142)
   enzyme: perillyl-CoA hydrolase [Castellaniella defragrans], encoded by mrcF (W8X9Q8)
6. 2-hydroxy-4-isopropenylcyclohexane-1-carboxyl-CoA + NAD+ => 2-oxo-4-Isopropenylcyclohexane-1-carboxyl-CoA + NADH + H+ (EC 1.1.1.-; RXN-20144)
   enzyme: 2-hydroxy-4-isopropenyl-cyclohexan-1-carboxyl-CoA dehydrogenase [Castellaniella defragrans], encoded by mrcD (W8X526)
7. 2-oxo-4-Isopropenylcyclohexane-1-carboxyl-CoA + H2O => 4-(isopropenyl)pimeloyl-CoA + H+ (EC 3.7.1.-; RXN-20145)
   enzyme: 4-isopropenyl-2-oxo-cyclohexane-1-carboxyl-CoA hydrolase [Castellaniella defragrans], encoded by mrcE (W8X5J9)

Genes (8): ctmB, ctmA, geoA, geoB, geoC, mrcF, mrcD, mrcE

Identifier: PWY-8029
Pathway class: Limonene Degradation
Expected taxonomic range: Bacteria
